Organism: Cupriavidus taiwanensis (strain DSM 17343 / BCRC 17206 / CCUG 44338 / CIP 107171 / LMG 19424 / R1) (Ralstonia taiwanensis (strain LMG 19424))

Member: D-alanine--D-alanine ligase, gene ddl (RALTA_A2727), UniProt B3R6V7, EC 6.3.2.4
  2 D-alanine + ATP = D-alanyl-D-alanine + ADP + phosphate + H(+) [RHEA:11224]
  Cofactors: Mg(2+), Mn(2+)
  Location: Cytoplasm
  Evidence for the pathway: by sequence model
Member: Phospho-N-acetylmuramoyl-pentapeptide-transferase, gene mraY (RALTA_A2732), UniProt B3R6W2, EC 2.7.8.13
  UDP-N-acetyl-alpha-D-muramoyl-L-alanyl-gamma-D-glutamyl-meso-2,6-diaminopimeloyl-D-alanyl-D-alanine + di-trans,octa-cis-undecaprenyl phosphate = di-trans,octa-cis-undecaprenyl diphospho-N-acetyl-alpha-D-muramoyl-L-alanyl-D-glutamyl-meso-2,6-diaminopimeloyl-D-alanyl-D-alanine + UMP [RHEA:28386]
  Cofactors: Mg(2+)
  Location: Cell inner membrane; Multi-pass membrane protein
  Function: Catalyzes the initial step of the lipid cycle reactions in the biosynthesis of the cell wall peptidoglycan: transfers peptidoglycan precursor phospho-MurNAc-pentapeptide from UDP-MurNAc-pentapeptide onto the lipid carrier undecaprenyl phosphate, yielding undecaprenyl-pyrophosphoryl-MurNAc-pentapeptide, known as lipid I.
  Evidence for the pathway: by sequence model
Member: UDP-N-acetylglucosamine 1-carboxyvinyltransferase, gene murA (RALTA_A2877), UniProt B3R7A2, EC 2.5.1.7
  phosphoenolpyruvate + UDP-N-acetyl-alpha-D-glucosamine = UDP-N-acetyl-3-O-(1-carboxyvinyl)-alpha-D-glucosamine + phosphate [RHEA:18681]
  Location: Cytoplasm
  Function: Cell wall formation. Adds enolpyruvyl to UDP-N-acetylglucosamine.
  Evidence for the pathway: by sequence model
Member: UDP-N-acetylmuramate--L-alanine ligase, gene murC (RALTA_A2728), UniProt B3R6V8, EC 6.3.2.8
  UDP-N-acetyl-alpha-D-muramate + L-alanine + ATP = UDP-N-acetyl-alpha-D-muramoyl-L-alanine + ADP + phosphate + H(+) [RHEA:23372]
  Location: Cytoplasm
  Evidence for the pathway: by sequence model

Pathway: peptidoglycan biosynthesis (cell wall biogenesis) in Cupriavidus taiwanensis (strain DSM 17343 / BCRC 17206 / CCUG 44338 / CIP 107171 / LMG 19424 / R1) (Ralstonia taiwanensis (strain LMG 19424)).
